Kv4.2-Kchip4 channel complex
Rattus norvegicus, CORUM

Immunohistochemical and immunofluorescence data show that there is preferential codistribution of Kv4.2 with KChIPs 2, 3, and 4 and preferential codistribution of Kv4.3 with KChIP1.

Functions: cation transmembrane transporter activity; cation transport; ion channel activity; action potential; neuronal action potential propagation; neuronal action potential; plasma membrane
Cell line: brain, hippocampal membranes
Purification: coimmunoprecipitation
Reference: PMID 15356203

Subunits (2):
- Kcnip4 (potassium voltage-gated channel interacting protein 4): Kv channel-interacting protein 4
- Kcnd2 (potassium voltage-gated channel subfamily D member 2): Potassium voltage-gated channel subfamily D member 2
